Pyruvate fermentation to lactate in Python regius (Ball python) (Boa regia)

Class: Fermentation

Sub-pathway: (S)-lactate from pyruvate
Step 1 of 1: L-lactate dehydrogenase A chain, gene LDHA, UniProt Q9W7L3, EC 1.1.1.27
  (S)-lactate + NAD(+) <=> pyruvate + NADH + H(+) [RHEA:23444]
  Location: Cytoplasm
  Evidence for the pathway: by similarity
